Curated chemical-gene interactions, Comparative Toxicogenomics Database
Organism: Mus musculus

The compound results in increased expression of protein:
- Havcr1, Il18, Il1b, Il6, Sting1, Tnf, Vim (PMID 36460195)

The compound results in increased cleavage of protein:
- Casp3 (PMID 36460195)

Effects on cell and tissue processes:
- [the compound affects renal system process] which results in decreased glomerular filtration, in Kidney (PMID 36460195)
- the compound results in increased necrotic cell death, in Kidney Tubules (PMID 36460195)
- the compound affects renal system process, in Kidney (PMID 36460195)

Compound: esculentoside A (MeSH C076297)
